LPS core biosynthesis in Haemophilus influenzae (strain 86-028NP)

Class: Bacterial outer membrane biogenesis

Member: 3-deoxy-D-manno-octulosonic acid kinase, gene kdkA (NTHI0367), UniProt Q4QNS8, EC 2.7.1.166
  an alpha-Kdo-(2->6)-lipid IVA + ATP = a 4-O-phospho-alpha-Kdo-(2->6)-lipid IVA + ADP + H(+) [RHEA:74271]
  Location: Cell inner membrane; Peripheral membrane protein; Cytoplasmic side
  Function: Catalyzes the ATP-dependent phosphorylation of the 3-deoxy-D-manno-octulosonic acid (Kdo) residue in Kdo-lipid IV(A) at the 4-OH position.
  Evidence for the pathway: by sequence model
